MNXR137354: Enoyl reductase TSC13

Reaction: tetradecanoyl-CoA + NADP(+) = trans-2-C14-CoA + NADPH
Not balanced or not checked.

The same reaction in each source database:
- ModelSEED rxn13099 (Enoyl reductase TSC13; TSC13_1): NADPH + H+ + trans-2-C14-CoA = NADP + Myristoyl-CoA
